Reaction class: C1b-C1b:O1a+*-*+P1b:C1b-C1b
KEGG reaction class RC01106 (atom-type changes at the reaction centre, the different atoms and the matched atoms)

Substrate-product pairs
- Ethanolamine / 2-Aminoethylphosphonate

Reactions
- 2-Aminoethylphosphonate + Hydrogen peroxide <=> Ethanolamine + Orthophosphate (R04248)
